Organism: Homo sapiens

Regulation collected from pathway and interaction resources:
Binding partners, no direction known: EIF4A3 [HINT, HPRD, HuRI, IntAct, SPIKE; PMID 35271311, 16189514, 32296183]

Intercellular roles and location: intracellular

Target: CCDC174
Identifier: Q6PII3
Protein name: Coiled-coil domain-containing protein 174